Drug: Vitamin A oil (JP19)
KEGG drug D00069
Also called: Chocola A (TN)

Efficacy
Supplement (vitamin A)

Metabolism
Enzyme: CYP2C8

Interactions
Drug interaction

Class
Metabolizing enzyme substrate
DG02918  CYP2C8 substrate

Classification
Therapeutic category of drugs in Japan > 2  Agents affecting individual organs > 26  Epidermides > 264  Analgesics, anti-itchings, astringents, anti-inflammatory agents > 2649  Others
Therapeutic category of drugs in Japan > 3  Agents affecting metabolism > 31  Vitamins > 311  Vitamins A and D preparations > 3111  Synthetic vitamin A preparations
Classification of Japanese OTC drugs > Nourishing tonics and health supplements > 32 Vitamin A based drugs
Classification of Japanese OTC drugs > Nourishing tonics and health supplements > 39 Vitamin AD based drugs
Classification of Japanese OTC drugs > Nourishing tonics and health supplements > 43 Vitamin containing supplements
Risk category of Japanese OTC drugs > Designated second-class OTC drugs > Inorganic and organic chemicals > Vitamin A oil
Risk category of Japanese OTC drugs > Second-class OTC drugs > Inorganic and organic chemicals > Vitamin A oil
Risk category of Japanese OTC drugs > Third-class OTC drugs > Inorganic and organic chemicals > Vitamin A oil
Drug groups > Metabolizing enzyme substrate > DG02918  CYP2C8 substrate
Drugs listed in the Japanese Pharmacopoeia > Chemicals
Drug metabolizing enzymes and transporters [br08309.html] > Drug metabolizing enzymes

Comment
Therapeutic category: 2649 3111
Product: D00069<JP>
Product (mixture): D04805<JP>

Cross-references
PubChem: 7847137
ChEBI: 17336
